Pathway figure: Tanycyte EVs regulate feeding rhythms
Paper: Teeny Tany extracellular vesicles Drive Big Feeding Effects. Khadija Khan, et al. Nat Metab. 2026 Mar;8(3). PMC13225442, F1
Candidate Homo sapiens genes, from OCR of the figure and alias matching: ARC, POMC, RICTOR

Caption: Tanycyte EVs regulate feeding rhythms. Choi et. al.4 report that α-tanycytes, which line the third ventricle of the hypothalamus, release EVs in a circadian manner, increased release in the light phase and decreased release in the dark phase. Tanycyte EVs target POMC neurons in the arcuate nucleus (ARC) via prepro-insulin (ppIns) displayed on the surface of EVs, which is recognized by the insulin receptor on the neuron. Once internalized by the neuron the EV cargo, which includes mTOR pathway components like Rictor, signal to induce a satiety signal in the hypothalamus. This EV-based mechanism supports healthy rhythmic feeding to maintain body weight and metabolic balance
